Organism: Homo sapiens

Regulation collected from pathway and interaction resources:
1. Binding partners, no direction known: ERGIC3 [HINT, HuRI; PMID 33961781]; FATE1 [HINT, HuRI, IntAct; PMID 25910212, 32296183]

Intercellular roles and location: intracellular, transmembrane

Target: SYNGR1
Identifier: O43759
Protein name: Synaptogyrin-1